Organism: Homo sapiens
Source: DisGeNet, disease

Members (40):
ACHE, AKAP5, APP, AVP, BCL2, CHRM1, CHRNA7, COMT, DRD2, GABRA5, GIT1, GRPR, HLA-DPB1, HRH3, HTR1A, HTR6, HTR7, IGF2, IL1B, INS, KL, LNPEP, MAGI2, MAPT, MDK, MIF, NPY, NQO2, PNOC, PSEN1, REL, SIGMAR1, SLC17A6, SLC17A7, SLC6A3, SLC6A4, SPHK2, STAT3, SYP, VEGFA

Category: Memory Disorder, Semantic